Organism: Clostridium botulinum A str. ATCC 3502
Source: RegPrecise 3
Regulator type: RNA regulatory element
Size: 2 genes in 1 operons
Method: comparative genomics reconstruction; positions are relative to the first gene's start codon

Regulated operons:
- rplJ-rplL. Element: TGTAAAAATGAATAT... at -161 (score 59.2). Genes: rplJ (CBO3490): LSU ribosomal protein L10p (P0); rplL (CBO3489): LSU ribosomal protein L7/L12 (P1/P2).

Regulon: L10_leader regulon
Biological process: Ribosome biogenesis
Regulator family: RF00557
Regulog: L10_leader - Clostridiaceae
